Organism: Staphylococcus epidermidis (strain ATCC 12228 / FDA PCI 1200)

Sub-pathway: AMP from IMP
Step 1 of 2: Adenylosuccinate synthetase, gene purA (SE_0016), UniProt Q8CQK1, EC 6.3.4.4
  IMP + L-aspartate + GTP = N(6)-(1,2-dicarboxyethyl)-AMP + GDP + phosphate + 2 H(+) [RHEA:15753]
  Cofactors: Mg(2+)
  Location: Cytoplasm
  Function: Plays an important role in the de novo pathway of purine nucleotide biosynthesis. Catalyzes the first committed step in the biosynthesis of AMP from IMP.
  Evidence for the pathway: by sequence model
Step 2 of 2: Adenylosuccinate lyase, gene purB (SE_1593), UniProt Q8CRT6, EC 4.3.2.2
  N(6)-(1,2-dicarboxyethyl)-AMP => fumarate + AMP [RHEA:16853]
  (2S)-2-[5-amino-1-(5-phospho-beta-D-ribosyl)imidazole-4-carboxamido]succinate => 5-amino-1-(5-phospho-beta-D-ribosyl)imidazole-4-carboxamide + fumarate [RHEA:23920]
  Function: Catalyzes two reactions in de novo purine nucleotide biosynthesis. Catalyzes the breakdown of 5-aminoimidazole- (N-succinylocarboxamide) ribotide (SAICAR or 2-[5-amino-1-(5-phospho-beta-D-ribosyl)imidazole-4-carboxamido]succinate) to 5-aminoimidazole-4-carboxamide ribotide (AICAR or 5-amino-1-(5-phospho-beta-D-ribosyl)imidazole-4-carboxamide) and fumarate, and of adenylosuccinate (ADS or N(6)-(1,2-dicarboxyethyl)-AMP) to adenosine monophosphate (AMP) and fumarate.

Pathway: AMP biosynthesis via de novo pathway (purine metabolism) in Staphylococcus epidermidis (strain ATCC 12228 / FDA PCI 1200).
